Cell type: Root hair cells, root
Species: Oryza sativa
Database: GreenCells
Tissue: root

Markers from single-cell data (lncRNA) (22):
- OSAT_LNC000065
- XLOC_001613
- OSAT_LNC000347
- OSAT_LNC000789
- XLOC_001766
- XLOC_001146
- OSAT_LNC001918
- OSAT_LNC000693
- OSAT_LNC001459
- XLOC_000995
- XLOC_002350
- OSAT_LNC001153
- XLOC_001309
- OSAT_LNC001271
- XLOC_001358
- LOC_Os04r24515
- OSAT_LNC000345
- LOC_Os11r13132
- XLOC_002051
- OSAT_LNC000109
- OSAT_LNC000432
- OSAT_LNC001451
